The miRNA biosynthesis pathway from the nucleus to the cytosol
DNA methylation-associated silencing of tumor-suppressor microRNAs in cancer. P Lopez-Serra, et al. Oncogene. 2012 Mar 29;31(13):1609-1622. PMC3325426, F1

The miRNA biosynthesis pathway from the nucleus to the cytosol. Ago, Argonaute protein; DGCR8, DiGeorge Syndrome Critical Region Gene-8; miRNA, microRNA; ORF, open reading frame; TAR-binding protein; UTR, untranslated region; XPO5, exportin-5; TRBP.

Text mining of the figure suggests these Homo sapiens genes: DROSHA, XPO5, DICER1
